AMIGO2
Organism: Homo sapiens
Identifier: Q86SJ2
Protein name: Amphoterin-induced protein 2

Regulation collected from pathway and interaction resources:
NTM (Neurotrimin) acts on AMIGO2 [Cellinker; PMID 32589946]
AR (Androgen receptor) regulates transcription of AMIGO2 [HTRIdb; PMID 20610535]
FOXP3 (Forkhead box protein P3) regulates transcription of AMIGO2 [HTRIdb; PMID 20554955]
RELA (Transcription factor p65) induces transcription of AMIGO2 [HTRI, HTRIdb, DoRothEA confidence D; PMID 18226221]
Binding partners, no direction known: CACNA1A [InnateDB, Lit-BM-17; PMID 21078624]

Intercellular roles and location: adhesion, cell adhesion, cell surface, intracellular, plasma membrane, plasma membrane transmembrane, transmembrane, transmembrane predicted